Enzyme class EC 3.-.-.-: Hydrolases

Members:

- EC 3.1.-.-: Acting on ester bonds
- EC 3.2.-.-: Glycosylases
- EC 3.3.-.-: Acting on ether bonds
- EC 3.4.-.-: Acting on peptide bonds (peptidases)
- EC 3.5.-.-: Acting on carbon-nitrogen bonds, other than peptide bonds
- EC 3.6.-.-: Acting on acid anhydrides
- EC 3.7.-.-: Acting on carbon-carbon bonds
- EC 3.8.-.-: Acting on halide bonds
- EC 3.9.-.-: Acting on phosphorus-nitrogen bonds
- EC 3.10.-.-: Acting on sulfur-nitrogen bonds
- EC 3.11.-.-: Acting on carbon-phosphorus bonds
- EC 3.12.-.-: Acting on sulfur-sulfur bonds
- EC 3.13.-.-: Acting on carbon-sulfur bonds
